atheronal-A
Mus musculus, Comparative Toxicogenomics Database, MeSH C512174

Interactions in context:
- NR1H3 gene mutant form promotes the reaction [Ozone results in increased chemical synthesis of atheronal-A] (PMID 27703007)

Effects on cell and tissue processes:
- [Ozone results in increased cholesterol metabolic process] which results in increased chemical synthesis of atheronal-A, in Lung (PMID 27703007)
